Organism: Alicyclobacillus acidocaldarius subsp. acidocaldarius (strain ATCC 27009 / DSM 446 / BCRC 14685 / JCM 5260 / KCTC 1825 / NBRC 15652 / NCIMB 11725 / NRRL B-14509 / 104-IA) (Bacillus acidocaldarius)

Member: Glycoside hydrolase CelB, gene celB (Aaci_0048), UniProt C8WQ08, EC 3.2.1.4, 3.2.1.8
  Endohydrolysis of (1->4)-beta-D-glucosidic linkages in cellulose, lichenin and cereal beta-D-glucans. PMID:12919323
  Endohydrolysis of (1->4)-beta-D-xylosidic linkages in xylans. PMID:12919323, PMID:29686728
  Regulation: Optimal activity is obtained in the presence of Ca(2+) and Mg(2+) ions (10 mM each) (PubMed:12919323). In contrast, 10 mM Zn(2+) causes a 78% inhibition of activity (PubMed:12919323).
  Location: Secreted. Cell surface
  Evidence for the pathway: curator inference (PMID:12919323)

Pathway: cellulose degradation (glycan metabolism) in Alicyclobacillus acidocaldarius subsp. acidocaldarius (strain ATCC 27009 / DSM 446 / BCRC 14685 / JCM 5260 / KCTC 1825 / NBRC 15652 / NCIMB 11725 / NRRL B-14509 / 104-IA) (Bacillus acidocaldarius).
